MNXR130495: reaction in the MetaNetX namespace

Reaction: ((STAT1_activated)(STAT1_activated)) [side 1] = ((STAT1_activated)(STAT1_activated)) [side 2]
Mass and charge balanced. Transport between compartments.

The same reaction in each source database:
- SABIO-RK 11417: ((STAT1_activated)(STAT1_activated)) [inside] <=> ((STAT1_activated)(STAT1_activated)) [outside]
